A KEGG ortholog group

Reactions catalysed
* Validoxylamine A + UDP-glucose <=> Validamycin A + UDP (R11241)

Pathways
* Acarbose and validamycin biosynthesis (map00525)
* Metabolic pathways (map01100)
* Biosynthesis of secondary metabolites (map01110)

Modules
* Validamycin A biosynthesis, sedoheptulopyranose-7P => validamycin A (M00815)

Functional classification
* Enzymes > 2. Transferases > 2.4  Glycosyltransferases > 2.4.1  Hexosyltransferases > 2.4.1.338  this ortholog

This ortholog is validoxylamine A glucosyltransferase.
KEGG ortholog K20438
Symbol: valG
EC: 2.4.1.338

Cross-references
* COG: COG1216
* CAZy: GT2

References
* Xu H et al. Catalytic analysis of the validamycin glycosyltransferase (ValG) and enzymatic production of 4''-epi-validamycin A. J Nat Prod 71:1233-6 (2008) doi:10.1021/np800185k
